Pathway: L-tryptophan biosynthesis
Organism: Prochlorococcus marinus (strain MIT 9313)

Class: Amino-acid biosynthesis

Sub-pathway: L-tryptophan from chorismate
Step 2 of 5: Anthranilate phosphoribosyltransferase, gene trpD (PMT_0654), UniProt Q7TV05, EC 2.4.2.18
  N-(5-phospho-beta-D-ribosyl)anthranilate + diphosphate = 5-phospho-alpha-D-ribose 1-diphosphate + anthranilate [RHEA:11768]
  Cofactors: Mg(2+)
  Function: Catalyzes the transfer of the phosphoribosyl group of 5-phosphorylribose-1-pyrophosphate (PRPP) to anthranilate to yield N-(5'-phosphoribosyl)-anthranilate (PRA).
  Evidence for the pathway: by sequence model
Step 4 of 5: Indole-3-glycerol phosphate synthase, gene trpC (PMT_0336), UniProt Q7TV44, EC 4.1.1.48
  1-(2-carboxyphenylamino)-1-deoxy-D-ribulose 5-phosphate + H(+) = (1S,2R)-1-C-(indol-3-yl)glycerol 3-phosphate + CO2 + H2O [RHEA:23476]
  Evidence for the pathway: by sequence model
Step 5 of 5: Tryptophan synthase alpha chain, gene trpA (PMT_0465), UniProt Q7TV26, EC 4.2.1.20
  (1S,2R)-1-C-(indol-3-yl)glycerol 3-phosphate + L-serine = D-glyceraldehyde 3-phosphate + L-tryptophan + H2O [RHEA:10532]
  Function: The alpha subunit is responsible for the aldol cleavage of indoleglycerol phosphate to indole and glyceraldehyde 3-phosphate.
  Evidence for the pathway: by sequence model
Step 5 of 5: Tryptophan synthase beta chain, gene trpB (PMT_2027), UniProt Q7TUL2, EC 4.2.1.20
  (1S,2R)-1-C-(indol-3-yl)glycerol 3-phosphate + L-serine = D-glyceraldehyde 3-phosphate + L-tryptophan + H2O [RHEA:10532]
  Cofactors: pyridoxal 5'-phosphate
  Evidence for the pathway: by sequence model
